# FERMT3-RACK1 complex

Organism: Homo sapiens
Source: CORUM
Cell line: SKW3 human T lymphoma cells; 293T cells
Purification: coimmunoprecipitation
Reference: PMID 22334666

Kindlin-3 (= FERMT3) is involved in integrin alphaLbeta2 outside-in signaling, induces integrin alphaLbeta2 clustering, and interacts with the scaffold protein, the receptor for activated-C kinase 1, RACK1. This interaction involves the pleckstrin homology domain of kindlin-3 and blades 5–7 of RACK1. It is show that integrin alphaLbeta2 engagement by its ligand ICAM-1 promotes the association of kindlin-3 with RACK1.

Subunits (2):
- FERMT3 (FERM domain containing kindlin 3): Fermitin family homolog 3
- RACK1 (receptor for activated C kinase 1): Small ribosomal subunit protein RACK1

Synonyms: KIND3-RACK1 complex
Functions: integrin-mediated signaling pathway; integrin alphaL-beta2 complex; scaffold protein binding
